1-deoxy-D-xylulose 5-phosphate biosynthesis in Burkholderia lata (strain ATCC 17760 / DSM 23089 / LMG 22485 / NCIMB 9086 / R18194 / 383)

Class: Metabolic intermediate biosynthesis

Sub-pathway: 1-deoxy-D-xylulose 5-phosphate from D-glyceraldehyde 3-phosphate and pyruvate
Step 1 of 1: 1-deoxy-D-xylulose-5-phosphate synthase, gene dxs (Bcep18194_B2211), UniProt Q393P4, EC 2.2.1.7
  D-glyceraldehyde 3-phosphate + pyruvate + H(+) = 1-deoxy-D-xylulose 5-phosphate + CO2 [RHEA:12605]
  Cofactors: Mg(2+), thiamine diphosphate
  Function: Catalyzes the acyloin condensation reaction between C atoms 2 and 3 of pyruvate and glyceraldehyde 3-phosphate to yield 1-deoxy-D-xylulose-5-phosphate (DXP).
  Evidence for the pathway: by sequence model
